D-Ala-DltC (cpd37055) in ModelSEED biochemistry

formula C17H32N4O9PR2S, charge 1; SMILES *[NH2+][C@@H](COP(=O)([O-])OCC(C)(C)[C@@H](O)C(=O)NCCC(=O)NCCSC(=O)[C@@H](C)[NH3+])C(*)=O

Synonyms: O-(S-D-alanylpantetheine-4'-phosphoryl)-L-serine residue

MetaCyc D-Ala-DltC; ChEBI 138620

Formed in:
- ACP + (D-alanyl)adenylate <=> AMP + H+ + D-Ala-DltC (rxn41352)
- ATP + D-Alanine + ACP <=> PPi + AMP + D-Ala-DltC (rxn47312, EC 6.2.1.54)
Consumed in:
- L-1-PHOSPHATIDYL-GLYCEROL + D-Ala-DltC <=> ACP + 1-Phosphatidyl-2-O-D-Ala-Glycerol (rxn42944, EC 2.3.1.M31)